SEED subsystem: Formaldehyde assimilation: Ribulose monophosphate pathway

The ribulose monophosphate (RuMP) pathway, which was originally found in methylotrophic bacteria, is now recognized as a widespread prokaryotic pathway for formaldehyde fixation and detoxification (4, 7). In this pathway, formaldehyde reacts with ribulose 5-phosphate to form D-arabino-3-hexulose 6-phosphate, which is then isomerized to fructose 6-phosphate. These two reactions are catalyzed by D-arabino-3-hexulose 6-phosphate formaldehyde lyase (HPS) and 6-phospho-3-hexuloisomerase (PHI) respectively. These two key enzymatic reactions constitute Stage 1 one of the RuMP pathway.

Cyclic ribulose monophosphate pathway - assimilatory

During Stages 2 and 3 a series of interconversions occur that regenerate the RuMP acceptor molecule. Several variants of these interconverions are possible. In Stage 2 one of fructose-6-P molecules is split into C3 compounds via one of the two pathways – 2-dehydro-3-deoxyphosphogluconate aldolase (KDPGA) pathway using the enzymes of Entner-Doudoroff pathway (net product in this case is pyruvate), or Fructose-bisphosphate aldolase (FBA) pathway (net product– dihydroxyacetone-P) - see diagram.

Stage 3 is a sugar rearrangement stage, during which RuMP is regenerated from the glyceraldehyde 3-phosphate produced in Stage 2 and two fructose-6-P molecules produced in Stage 1. In some organisms this occurs via enzymes of pentose phosphate pathway (so called Transaldolase pathway), in others – via enzymes of Calvin pathway (Sedoheptulose-1,7-bisP aldolase pathway). Three out of the four possible combinations between stage 2 and stage 3 variants have been described. The use of KDPGA and SBPA pathways in combination has not been yet reported (D. White, 2000). Several key enzymes of stages 2 and 3 have been included in this SS as indicators of potential fate of assimilated formaldehyde in an organism.

Cyclic RuMP pathway - dissimilatory

The cyclic formaldehyde oxidation pathway (via 6-phosphogluconate dehydrogenase, decarboxylating (EC 1.1.1.44)) has been shown to play crucial role in C1 metabolism of M. flagellatus KT, most probably as the major energy-generating pathway (Chistoserdova et al., 2000). It is outlined as dissimilatory branch of RuMP in the RuMP_diagram.

Unconventional ribulose monophosphate pathways???

In addition to “classic” RuMP pathway, additional connections of the HSP-PHI shunt to core metabolism emerge via analysis of clustering of the corresponding genes with other genes on the chromosome:

1. In all S. aureus and S. epidermidis genomes the hps-phi gene cluster contains a gene encoding Glucosamine-6-phosphate deaminase (EC 3.5.99.6). This may indicate channeling of the produced fructose-6-P produced into aminosugars (Taylor et al., 2004). However, another possibility is the conversion of glucosamine-6-phosphate into RuMP catalyzed by HSP-PHI enzymatic shunt running in reverse. RuMP may serve as an essential precursor of ribose-5-P, etc. Toxic formaldehyde produced in this scenario can be dissipated, for instance, via pyruvate formate-lyase (EC 2.3.1.54), present in Staphylococci. Exogenous sources of glucosamine-6-phosphate in a form of mucopolysaccharides, glycosaminoglycans, etc. may be are readily available from the host of S.aureus.

2. Another indirect indication of a potential role of the HSP-PHI shunt as a source of ribulose 5-phosphate is clusterization of the hps-phi genes with histidine biosynthetic operon in Aminomonas aminovorus C2A1 (Taylor et al., 2004) and Methylobacillus flagellatus KT – two very diverse methylotrophs. Two copies of HSP are present in M. flagellatus KT genome with one (fig|265072.1.peg.2071) co-localized as expected with other enzymes of C1 carbon metabolism methenyl-H4MPT cyclohydrolase and TA, while the other (fig|265072.1.peg.2331) is embedded in a histidine biosynthetic operon. Co-localization of the His operon with the genes catalyzing formation of RuMP can be rationalized by the fact that 5-phosphoribosyl 1-pyrophosphate is required for histidine synthesis.

3. Utilization of reversed RuMP pathway as the only ribose biosynthetic pathway in some Archaea was suggested in (Soderberg, 2005). See SS: Pentose phosphate pathway.

Literature:
The physiological role of the ribulose monophosphate pathway in bacteria and archaea. Kato N Bioscience, biotechnology, and biochemistry 2006 Jan, PMID 16428816